Halogenated Diphenyl Ethers
Ursus maritimus, Comparative Toxicogenomics Database, MeSH D055768

Interactions in context:
- [Polychlorinated Biphenyls co-treated with Halogenated Diphenyl Ethers co-treated with Hydrocarbons, Chlorinated] results in decreased expression of FABP4 mRNA (PMID 27602593)
- [Polychlorinated Biphenyls co-treated with Halogenated Diphenyl Ethers co-treated with Hydrocarbons, Chlorinated] inhibits the reaction [Rosiglitazone results in increased activity of PPARG protein] (PMID 27602593)
- [Polychlorinated Biphenyls co-treated with Halogenated Diphenyl Ethers co-treated with Hydrocarbons, Chlorinated] results in decreased expression of PPARG mRNA (PMID 27602593)

Effects on cell and tissue processes:
- [Polychlorinated Biphenyls co-treated with Halogenated Diphenyl Ethers co-treated with Hydrocarbons, Chlorinated] results in increased positive regulation of cell death, in Adipocytes, Cells, Cultured (PMID 27602593)
